Organism: Plasmodium falciparum 3D7
Source: Malaria Parasite Metabolic Pathways (MPMP)

Roles in the map and the genes that fill them:
- eIF2-a: PF3D7_1438000 (eukaryotic translation initiation factor eIF2A, putative)
- Gcn1: PF3D7_1305300 (Translational activator Gcn1, putative)
- Gcn2 (EC 2.7.11.1): PF3D7_1444500 (eukaryotic initiation factor 2alpha kinase 1)
- Gir2: PF3D7_1207800 (conserved Plasmodium protein, unknown function)
- GTP1: PF3D7_1352000 (GTP-binding protein, putative)
- Rbg1: PF3D7_0524400 (ribosome-interacting GTPase 1, putative)

This is the pathway Involvement of GTP-binding proteins and ribosomes in amino acid shortage

Category: Genetic Information Processing > Translation
